Organism: Homo sapiens

Regulation collected from pathway and interaction resources:
- Signalling regulators without a cited paper, each inhibits [this gene product]: IFNA1, IFNG [Wang]
- FOXP3 (Forkhead box protein P3) regulates transcription of [this gene product] [HTRIdb; PMID 20554955]

Intercellular roles and location: ecm, intracellular, secreted, transmembrane

Target: IL4I1
Identifier: Q96RQ9
Protein name: L-amino-acid oxidase